Reaction: 2,4-Diamino-6-nitrotoluene <=> 2,4-Diamino-6-hydroxylaminotoluene
KEGG reaction R08034

Equation
2,4-Diamino-6-nitrotoluene <=> 2,4-Diamino-6-hydroxylaminotoluene

Compounds
* 2,4-Diamino-6-nitrotoluene (C16396, C7H9N3O2)
* 2,4-Diamino-6-hydroxylaminotoluene (C16399, C7H11N3O)

Substrate-product pairs
* 2,4-Diamino-6-nitrotoluene / 2,4-Diamino-6-hydroxylaminotoluene (RC00250)

Pathways
* Nitrotoluene degradation (map00633)
* Microbial metabolism in diverse environments (map01120)

Enzymes
* hydrogenase (acceptor) (EC 1.12.99.6)
* pyruvate synthase (ferredoxin) (EC 1.2.7.1)
* 1.2.99.3 Transferred to (EC 1.2.7.4)

Orthologs
* pyruvate ferredoxin oxidoreductase alpha subunit (porA, K00169)
* pyruvate ferredoxin oxidoreductase beta subunit (porB, K00170)
* pyruvate ferredoxin oxidoreductase delta subunit (porD, K00171)
* pyruvate ferredoxin oxidoreductase gamma subunit (porC, porG, K00172)
* 2-oxoisovalerate/pyruvate ferredoxin oxidoreductase gamma subunit (vorG, porG, K00189)
* anaerobic carbon-monoxide dehydrogenase iron sulfur subunit (cooF, K00196)
* anaerobic carbon-monoxide dehydrogenase catalytic subunit (cooS, acsA, K00198)
* hydrogenase large subunit (hyaB, hybC, K06281): E. coli hyaB, hybC
* hydrogenase small subunit (hyaA, hybO, K06282): E. coli hyaA, hybO
* uptake hydrogenase small subunit (hupU, K23548)
* uptake hydrogenase large subunit (hupV, K23549)

Comment
* hydrogenase, carbon-monoxide dehydrogenase, pyruvate:ferredoxin oxidoreductase
